Organism: Rattus norvegicus
Assembly: Heterooctomer

Components:
1. Vcp (Transitional endoplasmic reticulum ATPase, UniProt P46462), 6 copies
2. Ufd1 (Ubiquitin recognition factor in ER-associated degradation protein 1, UniProt Q9ES53), 1 copy
3. Nploc4 (Nuclear protein localization protein 4 homolog, UniProt Q9ES54), 1 copy

Comment: Evidence originates from a mixed species complex formed of Vcp(mouse):Nploc4(rat):Ufd1l(mouse). However, Vcp & Ufd1l in mouse are identical to rat.
EC: 3.6.4.8
Rhea reactions: RHEA:13065
EMDB maps: 2016, 2015, 2014
Evidence: biological system reconstruction evidence by experimental evidence from mixed species used in manual assertion (ECO:0005543); emdb:2013
References: PMID 10811609, PMID 17202270, PMID 11740563, PMID 23226521, PMID 22232657, PMID 12847084

Complex: Vcp-Npl4-Ufd1 AAA ATPase complex
Complex Portal accession: CPX-138

A type II AAA ATPase that is involved in the dislocation/extraction step of retrotranslocation of misfolded proteins from the endoplasmic reticulum (ER) into the cytosol where they are polyubiquitinated and degraded by the proteasome as part of the ER-associated protein degradation (ERAD) pathway. The AAA+ ATPase Vcp is essential to a wide range of cellular functions which are regulated by ubiquitination, extracting its substrate proteins from cellular structures or multiprotein complexes in an ATP hydrolysis-dependent process. Substrate-recruiting components determine the specificity of each complex.

Properties: The AAA+ ATPase VCP is essential to a wide range of cellular functions which are regulated by ubiquitination, extracting its substrate proteins from cellular structures or multiprotein complexes in an ATP hydrolysis-dependent process. Substrate-recruiting components determine the specificity of each complex. Nploc4 and Ufd1l form an adaptor/cofactor sub-complex called "UN" which subsequently binds Vcp/p97. Six Vcp protomers form a homohexamer with two planar ATPase rings stacked on top of each other. In the 6:1:1 stoichiometry, the UN sub-complex adaptor can adopt either a single-binding-site or a two-binding-site conformation relative to the Vcp hexamer ring, displaying either two or one p97 N-terminal domain interactions respectively. The Vcp-Nploc4-Ufd1l complex adopts multiple conformations upon nucleotide binding. It is unclear whether 1 or 3 UN subcomplexes bind to the Vcp hexamer. MW ~623 kDa

Gene Ontology: retrograde protein transport, ER to cytosol (GO:0030970); VCP-NPL4-UFD1 AAA ATPase complex (GO:0034098); ribonucleotide binding (GO:0032553); polyubiquitin binding (GO:0031593); ERAD pathway (GO:0036503)